MNXR120926: reaction in the MetaNetX namespace

Reaction: 5'-deoxyadenosine (MNXM1103313) + a 7(1)-hydroxybacteriochlorophyllide c (MNXM162813) + L-methionine (MNXM738804) = S-adenosyl-L-methionine (MNXM1363767) + a bacteriochlorophyllide c (MNXM726552) + H2O (WATER)
Not balanced or not checked.

The same reaction in each source database:
- MetaCyc RXN-17454: S-adenosyl-L-methionine + a bacteriochlorophyllide c + H2O => a 71-hydroxybacteriochlorophyllide c + 5'-deoxyadenosine + L-methionine + H+
